Relations of Homo sapiens LMX1B in Comparative Toxicogenomics Database, through Pathway Commons

LMX1B is affected by Aflatoxin B2 alpha [PMID 30157460]; N(alpha)-methyl-L-tryptophan [PMID 31054353]; Resveratrol [PMID 23557933]; S-(1,2-dichlorovinyl)-L-cysteine [PMID 35811015]; aflatoxin B1 [PMID 30157460]; aflatoxin M1 [PMID 30928695]; benzo[a]pyrene [PMID 27901495, 30157460]; benzo[e]pyrene [PMID 30157460]; bisphenol A [PMID 31601247]; calcitriol [PMID 26485663]; carmustine [PMID 15980968]; ethylparaben [PMID 37690743]; lead(0) [PMID 28903495]; lipopolysaccharide [PMID 35811015]; methapyrilene [PMID 30157460]; morphine [PMID 19397953]; nickel sulfate [PMID 22714537]; valproic acid [PMID 29154799].